MNXR202194: reaction in the MetaNetX namespace

Reaction: holo-[ACP] + a (3R)-3-isocyanyl-fatty acid + ATP = diphosphate + a (3R)-3-isocyanyl-fatty acyl-[ACP] + AMP
Not balanced or not checked.
Compounds:
- holo-[ACP] (MNXM1091285; rheaG:9685)
- a (3R)-3-isocyanyl-fatty acid (MNXM1561206; chebi:193084), C4H3NO2*, charge -1, SMILES [*][C@H](CC(=O)[O-])[N+]#[C-]
- ATP (MNXM3; chebi:30616), C10H12N5O13P3, charge -4, SMILES NC1=NC=NC2=C1N=CN2[C@@H]1O[C@H](COP(=O)([O-])OP(=O)([O-])OP(=O)([O-])[O-])[C@@H](O)[C@H]1O
- diphosphate (MNXM11; chebi:33019), HO7P2, charge -3, SMILES [H]OP(=O)([O-])OP(=O)([O-])[O-]
- a (3R)-3-isocyanyl-fatty acyl-[ACP] (MNXM1563400; rheaG:18454)
- AMP (MNXM728294; chebi:456215), C10H12N5O7P, charge -2, SMILES NC1=NC=NC2=C1N=CN2[C@@H]1O[C@H](COP(=O)([O-])[O-])[C@@H](O)[C@H]1O

The same reaction in each source database:
- Rhea 74955: a (3R)-3-isocyanyl-fatty acid + holo-[ACP] + ATP = a (3R)-3-isocyanyl-fatty acyl-[ACP] + AMP + diphosphate
